Equation: reduced [flavodoxin] + NADP(+) = oxidized [flavodoxin] + NADPH + 2 H(+)
Left side:
- reduced [flavodoxin]: GENERIC:10622; reactive part FMNH2 (CHEBI:57618)
- NADP(+) [NADP(3−)]: CHEBI:58349; formula C21H25N7O17P3, charge -3; SMILES NC(=O)c1ccc[n+]([C@@H]2O[C@H](COP(=O)([O-])OP(=O)([O-])OC[C@H]3O[C@@H](n4cnc5c(N)ncnc54)[C@H](OP(=O)([O-])[O-])[C@@H]3O)[C@@H](O)[C@H]2O)c1
Right side:
- oxidized [flavodoxin]: GENERIC:10623; reactive part FMN (CHEBI:58210)
- NADPH [NADPH(4−)]: CHEBI:57783; formula C21H26N7O17P3, charge -4; SMILES NC(=O)C1=CN([C@@H]2O[C@H](COP(=O)([O-])OP(=O)([O-])OC[C@H]3O[C@@H](n4cnc5c(N)ncnc54)[C@H](OP(=O)([O-])[O-])[C@@H]3O)[C@@H](O)[C@H]2O)C=CC1
- 2 x H(+) [hydron]: CHEBI:15378; formula H, charge 1; SMILES [H+]
Reaction SMILES (left to right): CC1=C(C)C=C2C(=C1)NC1=C(NC(=O)NC1=O)N2C[C@H](O)[C@H](O)[C@H](O)COP(=O)([O-])[O-].NC(=O)C1=CC=C[N+]([C@@H]2O[C@H](COP(=O)([O-])OP(=O)([O-])OC[C@H]3O[C@@H](N4C=NC5=C4N=CN=C5N)[C@H](OP(=O)([O-])[O-])[C@@H]3O)[C@@H](O)[C@H]2O)=C1>>CC1=C(C)C=C2C(=C1)/N=C1/C(=O)[N-]C(=O)N=C1N2C[C@H](O)[C@H](O)[C@H](O)COP(=O)([O-])[O-].NC(=O)C1=CN([C@@H]2O[C@H](COP(=O)([O-])OP(=O)([O-])OC[C@H]3O[C@@H](N4C=NC5=C4N=CN=C5N)[C@H](OP(=O)([O-])[O-])[C@@H]3O)[C@@H](O)[C@H]2O)C=CC1.[H+].[H+]
Status: approved, chemically balanced.

Enzymes curated in Swiss-Prot (6 proteins, 6 organisms):
- Escherichia coli (strain K12): fpr (P28861; experimental; PMID:12234497, PMID:9839946)
- Rhodobacter capsulatus (Rhodopseudomonas capsulata): fpr (Q9L6V3; experimental; PMID:14572660, PMID:16128574, PMID:24016470)
- Buchnera aphidicola subsp. Acyrthosiphon pisum (strain APS) (Acyrthosiphon pisum symbiotic bacterium): fpr (P57641; by similarity)
- Buchnera aphidicola subsp. Baizongia pistaciae (strain Bp): fpr (Q89A28; by similarity)
- Buchnera aphidicola subsp. Schizaphis graminum (strain Sg): fpr (Q9Z615; by similarity)
- Shigella flexneri: fpr (P28901; by similarity)

Literature: PMID:24915092, PMID:18973834, PMID:11085917, PMID:24016470, PMID:12234497, PMID:9839946

Enzyme classification: EC 1.19.1.1, flavodoxin--NADP(+) reductase
Cross-references: EcoCyc FLAVONADPREDUCT-RXN; MetaCyc FLAVONADPREDUCT-RXN; KEGG R11485
Rhea entry RHEA:50756.
